N-acetylglucosamine-6-sulfatase (gene GNS, UniProt P15586, HMDBP01597); also called G6S, Glucosamine-6-sulfatase

Organism: Homo sapiens
EC: 3.1.6.14
Location: Lysosome
General function: Involved in catalytic activity
Domains: Sulfatase (PF00884)

Reactions:
reaction R07808 (experimental data)
reaction R07819 (experimental data)

Pathways:
Glycosaminoglycan degradation (map00531); Lysosome (map04142)

Associated metabolites:
Calcium; Keratan; Sulfate; Water

Gene Ontology:
Biological process: keratan sulfate catabolic process; carbohydrate metabolic process
Cellular component: lysosomal lumen
Component: organelle; membrane-bounded organelle; intracellular membrane-bounded organelle; lysosome; lytic vacuole; vacuole
Function: catalytic activity; n-acetylglucosamine-6-sulfatase activity; hydrolase activity; hydrolase activity, acting on ester bonds; sulfuric ester hydrolase activity
Molecular function: glycosaminoglycan binding; N-acetylglucosamine-6-sulfatase activity; sulfate binding; metal ion binding
Process: glycosaminoglycan metabolic process; aminoglycan metabolic process; polysaccharide metabolic process; carbohydrate metabolic process; primary metabolic process; metabolic process

References:
PMID 19159218, PMID 15489334, PMID 12754519, PMID 1463457, PMID 3196333, PMID 12573255